Glycan: (Gal)2 (GalNAc)1 (GlcA)2 (Xyl)1
KEGG glycan G05573

Properties:
- Mass: 1029.9
- Composition: (Gal)2 (GalNAc)1 (GlcA)2 (Xyl)1

Cross-references:
- CCSD
- GlyTouCan: G33561JA
- JCGGDB: JCGG-STR011767
